FAM87A (Homo sapiens): relations recorded in Comparative Toxicogenomics Database

FAM87A is affected by 17beta-estradiol [PMID 31614463]; temozolomide [PMID 31758290].